A schematic diagram of pathogen-derived molecules used to escape intracellular DNA sensing pathways
Innate Immune Evasion of Alphaherpesvirus Tegument Proteins. Linjiang Yang, et al. Front Immunol. 2019;10:2196. PMC6753173, F4

A schematic diagram of pathogen-derived molecules used to escape intracellular DNA sensing pathways. The primary sensor of cytoplasmic DNA is cGAS, which is responsible for activating the binding protein STING. Pathogen-mediated degradation targets cGAS to prevent it from binding to DNA or to inhibit its catalytic activity. At the same time, pathogen invaders also degrade cGAMP and bacterial circulating dinucleotides. IFI16 positively affects the activation of the cGAS-STING pathway. Other DNA sensors, such as DAI and AIM2, are also viral factors that block DNA binding and downstream pathway activation. Viral proteolytic enzymes can decompose and degrade these factors; blocking their translocation and preventing their interaction from the downstream signaling protein TBK1, thus hindering STING function.

Candidate Homo sapiens genes, from OCR of the figure and alias matching: AIM2, DDX41, CGAS, TBK1, IRF3, IFI16
